beta-catenin-interacting protein 1 (inhibitor of beta-catenin and Tcf-4)
KEGG ortholog K04493
Symbol: ICAT, CTNNBIP1

## Pathways
  Wnt signaling pathway (map04310)

## Genes in model organisms
  Homo sapiens (human): CTNNBIP1
  Mus musculus (house mouse): Ctnnbip1
  Rattus norvegicus (rat): Ctnnbip1
  Danio rerio (zebrafish): ctnnbip1

## References
  Tago K et al. Inhibition of Wnt signaling by ICAT, a novel beta-catenin-interacting protein. Genes Dev 14:1741-9 (2000)
